Acids
Mus musculus, Comparative Toxicogenomics Database, MeSH D000143

Acids results in increased secretion of protein:
- Calca (PMID 20100279)
- Tac1 (PMID 16091555)

Acids results in increased activity of protein:
- Mpo (PMID 16091555)

Acids affects the localization of protein:
- Tacr1 (PMID 16091555)

Interactions in context:
- 1-Methyl-3-isobutylxanthine promotes the reaction [ADCYAP1 protein affects the secretion of Acids] (PMID 20388963)
- ADCYAP1 protein affects the secretion of Acids (PMID 20388963)
- Famotidine inhibits the reaction [ADCYAP1 protein affects the secretion of Acids] (PMID 20388963)
- Rolipram promotes the reaction [ADCYAP1 protein affects the secretion of Acids] (PMID 20388963)
- Amiloride inhibits the reaction [Acids results in increased secretion of CALCA protein] (PMID 20100279)
- N-(4-tert-butylphenyl)-4-(3-chloropyridin-2-yl)tetrahydropyrazine-1(2H)-carboxamide inhibits the reaction [Acids results in increased secretion of CALCA protein] (PMID 20100279)
- CHRM3 protein affects the reaction [GAST protein results in increased secretion of Acids] (PMID 14724830)
- CHRM3 protein affects the reaction [Histamine results in increased secretion of Acids] (PMID 14724830)
- CHRM3 protein affects the secretion of Acids (PMID 14724830)
- Acids results in increased expression of and results in increased localization of FOS protein (PMID 16769263)
- Amiloride inhibits the reaction [Acids results in increased expression of and results in increased localization of FOS protein] (PMID 16769263)
- TRPV1 protein promotes the reaction [Acids results in increased expression of and results in increased localization of FOS protein] (PMID 16769263)
- capsazepine inhibits the reaction [Acids results in increased activity of MPO protein] (PMID 16091555)
- Famotidine inhibits the reaction [Acids results in increased activity of MPO protein] (PMID 16091555)
- Omeprazole inhibits the reaction [Acids results in increased activity of MPO protein] (PMID 16091555)
- TRPV1 protein affects the reaction [Acids results in increased activity of MPO protein] (PMID 16091555)
- PRKCZ protein alternative form results in increased susceptibility to Acids (PMID 27899695)
- capsazepine inhibits the reaction [Acids results in increased secretion of TAC1 protein] (PMID 16091555)
- capsazepine inhibits the reaction [Acids affects the localization of TACR1 protein] (PMID 16091555)
- Famotidine inhibits the reaction [Acids affects the localization of TACR1 protein] (PMID 16091555)
- Omeprazole inhibits the reaction [Acids affects the localization of TACR1 protein] (PMID 16091555)
- TRPV1 protein affects the reaction [Acids affects the localization of TACR1 protein] (PMID 16091555)

Effects on cell and tissue processes:
- Acids results in increased behavioral response to chemical pain, in Foot (PMID 27899695)
- PRKCZ protein alternative form promotes the reaction [Acids results in increased behavioral response to chemical pain], in Foot (PMID 27899695)
- zeta-inhibitory peptide inhibits the reaction [Acids results in increased behavioral response to chemical pain], in Foot (PMID 27899695)
